Pathway: tricarboxylic acid cycle
Organism: Caenorhabditis briggsae

Class: Carbohydrate metabolism

Member: Succinate dehydrogenase cytochrome b560 subunit, mitochondrial, gene mev-1, UniProt P41955
  Cofactors: heme
  Location: Mitochondrion inner membrane; Multi-pass membrane protein
  Function: Membrane-anchoring subunit of succinate dehydrogenase (SDH) that is involved in complex II of the mitochondrial electron transport chain and is responsible for transferring electrons from succinate to ubiquinone (coenzyme Q). Mediates resistance to enteropathogenic E.coli infection (By similarity).
Member: Putative succinate dehydrogenase [ubiquinone] cytochrome b small subunit, mitochondrial, gene sdhd-1, UniProt A8WT26
  Location: Mitochondrion inner membrane; Multi-pass membrane protein
  Function: Membrane-anchoring subunit of succinate dehydrogenase (SDH) that is involved in complex II of the mitochondrial electron transport chain and is responsible for transferring electrons from succinate to ubiquinone (coenzyme Q).
  Evidence for the pathway: curator inference

Sub-pathway: fumarate from succinate (eukaryal route)
Step 1 of 1: Succinate dehydrogenase [ubiquinone] iron-sulfur subunit, mitochondrial, gene sdhb-1, UniProt A8WPF0, EC 1.3.5.1
  a quinone + succinate = fumarate + a quinol [RHEA:40523]
  Cofactors: [2Fe-2S] cluster, [3Fe-4S] cluster, [4Fe-4S] cluster
  Location: Mitochondrion inner membrane; Peripheral membrane protein; Matrix side

Sub-pathway: isocitrate from oxaloacetate
Step 1 of 2: Probable citrate synthase, mitochondrial, gene cts-1, UniProt Q61JF9, EC 2.3.3.16
  oxaloacetate + acetyl-CoA + H2O = citrate + CoA + H(+) [RHEA:16845]
  Location: Mitochondrion matrix
